Organism: Homo sapiens
Source: CORUM
Cell line: microsomes
Purification: bioluminescence resonance energy transfer
Reference: PMID 25533469

Subunits (1):
- CYP3A5 (cytochrome P450 family 3 subfamily A member 5): Cytochrome P450 3A5

Complex: CYP3A5 homooligomer
Functions: endoplasmic reticulum membrane; xenobiotic catabolic process
